Oxidative phosphorylation in Ogataea polymorpha
Subsystem of hanpo-GEM, a genome-scale metabolic model of Ogataea polymorpha. It holds 14 reactions and 81 genes.

1. ATP synthase (r_0226), EC 3.6.3.14
   ADP [mitochondrion] + 3 H+ [cytoplasm] + phosphate [mitochondrion] → ATP [mitochondrion] + 2 H+ [mitochondrion] + H2O [mitochondrion]
   Genes: (OLD_sce_Q0080 and OLD_sce_Q0085 and OLD_sce_Q0130 and Hanpo2_15376 and Hanpo2_16932 and OLD_sce_YDL004W and Hanpo2_16047 and OLD_sce_YDR322C-A and OLD_sce_YDR377W and Hanpo2_15880 and Hanpo2_15295 and OLD_sce_YLR295C and OLD_sce_YML081C-A and Hanpo2_15252 and OLD_sce_YPL271W) or (OLD_sce_Q0080 and OLD_sce_Q0085 and OLD_sce_Q0130 and Hanpo2_15376 and Hanpo2_16932 and OLD_sce_YDL004W and Hanpo2_16047 and OLD_sce_YDR377W and Hanpo2_15880 and Hanpo2_15295 and OLD_sce_YLR295C and OLD_sce_YML081C-A and Hanpo2_15252 and OLD_sce_YPL271W and OLD_sce_YPR020W) or (OLD_sce_Q0080 and OLD_sce_Q0085 and OLD_sce_Q0130 and Hanpo2_15376 and Hanpo2_16932 and OLD_sce_YDL004W and Hanpo2_16047 and OLD_sce_YDR322C-A and OLD_sce_YDR377W and Hanpo2_15880 and Hanpo2_15295 and OLD_sce_YLR295C and OLD_sce_YML081C-A and Hanpo2_15252 and OLD_sce_YPL271W and Hanpo2_94801 and OLD_sce_YLR393W and Hanpo2_15628 and OLD_sce_YOL077W-A and OLD_sce_YCL005W-A)
   Evidence: PMID 6223276, 10576729

2. ATPase, cytosolic (r_0227), EC 3.6.1.5, 3.6.3.6
   ATP [cytoplasm] + H2O [cytoplasm] → ADP [cytoplasm] + H+ [extracellular] + phosphate [cytoplasm]
   Genes: (OLD_sce_YCR024C-A and OLD_sce_YEL017C-A and Hanpo2_88121) or (OLD_sce_YCR024C-A and OLD_sce_YEL017C-A and Hanpo2_88121) or Hanpo2_39142
   Evidence: PMID 10409709

3. Heme O synthase (r_0531), EC 2.5.1.-
   farnesyl diphosphate + ferroheme b + H2O → diphosphate + heme o  (mitochondrion)
   Genes: Hanpo2_15831
   Evidence: PMID 11788607
   KEGG R07411

4. inorganic diphosphatase (r_0568), EC 3.6.1.1
   diphosphate + H2O → H+ + 2 phosphate  (cytoplasm)
   Genes: Hanpo2_15353 or Hanpo2_16531
   Evidence: PMID 8224193

5. inorganic diphosphatase (r_0569), EC 3.6.1.1
   diphosphate + H2O → H+ + 2 phosphate  (mitochondrion)
   Genes: Hanpo2_15353 or Hanpo2_16531
   Evidence: PMID 1648084

6. succinate dehydrogenase (ubiquinone-6) (r_1021), EC 1.3.5.1
   succinate + ubiquinone-6 ⇌ fumarate + ubiquinol-6  (mitochondrion)
   Genes: (Hanpo2_102895 and Hanpo2_15471 and Hanpo2_15785 and Hanpo2_99253) or (Hanpo2_102895 and Hanpo2_15785 and Hanpo2_15471 and Hanpo2_99253) or (OLD_sce_YLR164W and Hanpo2_15471 and Hanpo2_15785 and Hanpo2_99253)
   Evidence: PMID 9929002

7. V-ATPase, Golgi (r_1085), EC 3.1.-.-, 3.6.3.14
   ATP [cytoplasm] + H+ [cytoplasm] + H2O [cytoplasm] → ADP [cytoplasm] + 2 H+ [Golgi] + phosphate [cytoplasm]
   Genes: Hanpo2_15185 and Hanpo2_13298 and Hanpo2_15287 and Hanpo2_16472 and OLD_sce_YGR020C and Hanpo2_15060 and OLD_sce_YHR039C-A and Hanpo2_94910 and Hanpo2_83418 and (Hanpo2_15710 or Hanpo2_16753) and Hanpo2_16736 and Hanpo2_15287 and OLD_sce_YPR036W
   Evidence: PMID 11278748, 11836511

8. V-ATPase, vacuole (r_1086), EC 3.1.-.-, 3.6.3.14
   ATP [cytoplasm] + H+ [cytoplasm] + H2O [cytoplasm] → ADP [cytoplasm] + 2 H+ [vacuole] + phosphate [cytoplasm]
   Genes: Hanpo2_15185 and Hanpo2_13298 and Hanpo2_15287 and Hanpo2_16472 and OLD_sce_YGR020C and Hanpo2_15060 and OLD_sce_YHR039C-A and Hanpo2_94910 and Hanpo2_83418 and (Hanpo2_15710 or Hanpo2_16753) and Hanpo2_16736 and Hanpo2_15287 and OLD_sce_YPR036W
   Evidence: PMID 11278748, 11836511

9. B-ketoacyl-ACP synthase (acetoacetyl-ACP) (r_2142), EC 2.3.1.41
   acetyl-ACP + carboxyacetyl-ACP + H+ → CO2 + ACP1 + acetoacetyl-ACP  (mitochondrion)
   Genes: Hanpo2_74431 and OLD_sce_YKL192C
   Evidence: PMID 8412701

10. B-ketoacyl-ACP synthase (3-oxo-hexanoyl-ACP) (r_2143), EC 2.3.1.41
   carboxyacetyl-ACP + H+ + butanoyl-ACP → CO2 + ACP1 + 3-oxo-hexanoyl-ACP  (mitochondrion)
   Genes: Hanpo2_74431 and OLD_sce_YKL192C
   Evidence: PMID 8412701

11. B-ketoacyl-ACP synthase (3-oxo-octanoyl-ACP) (r_2144), EC 2.3.1.41
   carboxyacetyl-ACP + H+ + hexanoyl-ACP → CO2 + ACP1 + 3-oxo-octanoyl-ACP  (mitochondrion)
   Genes: Hanpo2_74431 and OLD_sce_YKL192C
   Evidence: PMID 8412701

12. NADH dehydrogenase (complex I) (t_0001), EC 1.6.5.3
   5 H+ [mitochondrion] + NADH [mitochondrion] + ubiquinone-6 [mitochondrion] → 4 H+ [cytoplasm] + NAD [mitochondrion] + ubiquinol-6 [mitochondrion]
   Genes: Hanpo2_77844 and OLD_rhto_RHTO_00668 and OLD_rhto_RHTO_07027
   MetaNetX MNXR101868;MNXR101869

13. ferrocytochrome-c:oxygen oxidoreductase (r_0438), EC 1.9.3.1
   ferrocytochrome c [mitochondrion] + 1.266 H+ [mitochondrion] + 0.25 oxygen [mitochondrion] → ferricytochrome c [mitochondrion] + 0.633 H+ [cytoplasm] + 0.5 H2O [mitochondrion]
   Genes: (OLD_sce_Q0045 and OLD_sce_Q0250 and OLD_sce_Q0275 and OLD_sce_YDL067C and OLD_sce_YEL039C and Hanpo2_15583 and OLD_sce_YGL191W and OLD_sce_YHR051W and Hanpo2_25578 and OLD_sce_YLR038C and OLD_sce_YLR395C and OLD_sce_YMR256C) or (OLD_sce_Q0045 and OLD_sce_Q0250 and OLD_sce_Q0275 and OLD_sce_YDL067C and OLD_sce_YEL039C and Hanpo2_15583 and OLD_sce_YGL191W and OLD_sce_YHR051W and OLD_sce_YLR038C and OLD_sce_YLR395C and OLD_sce_YMR256C and OLD_sce_YNL052W) or (OLD_sce_Q0045 and OLD_sce_Q0250 and OLD_sce_Q0275 and OLD_sce_YDL067C and Hanpo2_15583 and OLD_sce_YGL191W and OLD_sce_YHR051W and Hanpo2_25578 and OLD_sce_YJR048W and OLD_sce_YLR038C and OLD_sce_YLR395C and OLD_sce_YMR256C) or (OLD_sce_Q0045 and OLD_sce_Q0250 and OLD_sce_Q0275 and OLD_sce_YDL067C and Hanpo2_15583 and OLD_sce_YGL191W and OLD_sce_YHR051W and OLD_sce_YJR048W and OLD_sce_YLR038C and OLD_sce_YLR395C and OLD_sce_YMR256C and OLD_sce_YNL052W) or (OLD_sce_Q0045 and OLD_sce_Q0250 and OLD_sce_Q0275 and OLD_sce_YDL067C and OLD_sce_YHR116W and OLD_sce_YDR231C and Hanpo2_74601 and OLD_sce_YJL003W and Hanpo2_23094 and OLD_sce_YLL018C-A)
   Evidence: PMID 21964735
   KEGG R00081

14. ubiquinol:ferricytochrome c reductase (r_0439), EC 1.10.2.2
   2 ferricytochrome c [mitochondrion] + 1.266 H+ [mitochondrion] + ubiquinol-6 [mitochondrion] → 2 ferrocytochrome c [mitochondrion] + 2.532 H+ [cytoplasm] + ubiquinone-6 [mitochondrion]
   Genes: (OLD_sce_Q0105 and Hanpo2_94211 and OLD_sce_YDR529C and Hanpo2_15283 and OLD_sce_YEL039C and OLD_sce_YFR033C and OLD_sce_YGR183C and OLD_sce_YHR001W-A and OLD_sce_YJL166W and Hanpo2_97108 and Hanpo2_16280) or (OLD_sce_Q0105 and Hanpo2_94211 and OLD_sce_YDR529C and Hanpo2_15283 and OLD_sce_YFR033C and OLD_sce_YGR183C and OLD_sce_YHR001W-A and OLD_sce_YJL166W and OLD_sce_YJR048W and Hanpo2_97108 and Hanpo2_16280)